Gamma delta T-cell-based immune checkpoint therapy: attractive candidate for antitumor treatment
Gamma delta T-cell-based immune checkpoint therapy: attractive candidate for antitumor treatment. Zhifei Gao, et al. Mol Cancer. 2023;22:31. PMC9930367, F3

Crosstalk between γδT cells and the TME. Myeloid-derived suppressor cells (MDSCs), regulatory T cells (Tregs), neutrophils with a suppressive phenotype and related immunosuppressive molecules in the tumor microenvironment (TME) can inhibit γδT cells. The binding of glycoimmune checkpoint molecules and BTNL2 to their receptors can lead to the recruitment of MDSCs. Under the action of some cytokines, such as TGF-β, IL-4, and IL-10, in the TME, γδT cells can differentiate into cells with a suppressor phenotype and upregulate the expression of CD39/CD73, which can promote γδT cell exhaustion. γδT cells gradually develop dysfunctional characteristics, such as decreased secretion of perforin, granzyme and IFN-γ; in contrast, γδT cells secrete IL-17/A, which promotes tumor development and even metastasis by increasing angiogenesis and the infiltration of other inhibitory immune cells. At the same time, γδT cells express high levels of immune checkpoint ligands and inhibit other immune effector cells, such as αβT cells, by binding to immune checkpoint receptors on their surface. In addition, CD39/CD73, as the rate-limiting enzyme of the adenosine pathway, can promote the accumulation of adenosine in the TME by acting with soluble molecules such as TGF-β and the sBTN proteins. These interactions generate an immunosuppressive network by inhibiting effector cells, including but not limited to γδT cells, αβT cells and NK cells, through adenosine receptors, which further reduces the antitumor effects of γδT cells

Automatic matches of the figure's words to Homo sapiens gene names (unchecked): BTN1A1, IL4, IL10, TGFB1, TGFB2, TGFB3, TNFRSF10B, APRT, MFAP1, ATP8A2, NT5E, ENTPD1, BTNL2, IL1A, IL17A, CSF2
